# Ubiquitin E3 ligase (DET1, DDB1, CUL4A, RBX1, COP1)

Organism: Homo sapiens

## Subunits
Cullin-4A (CUL4A, UniProt Q13619). Core component of multiple cullin-RING-based E3 ubiquitin-protein ligase complexes which mediate the ubiquitination of target proteins. As a scaffold protein may contribute to catalysis through positioning of the substrate and the ubiquitin-conjugating enzyme. The E3 ubiquitin-protein ligase activity of the complex is dependent on the neddylation of the cullin subunit and is inhibited by the association of the deneddylated cullin subunit with TIP120A/CAND1. The functional specificity of the E3 ubiquitin-protein ligase complex depends on the variable substrate recognition component. DCX(DET1-COP1) directs ubiquitination of JUN. DCX(DDB2) directs ubiquitination of XPC. DCX(DDB2) ubiquitinates histones H3-H4 and is required for efficient histone deposition during replication-coupled (H3.1) and replication-independent (H3.3) nucleosome assembly, probably by facilitating the transfer of H3 from ASF1A/ASF1B to other chaperones involved in histone deposition. DCX(DTL) plays a role in PCNA-dependent polyubiquitination of CDT1 and MDM2-dependent ubiquitination of TP53 in response to radiation-induced DNA damage and during DNA replication. In association with DDB1 and SKP2 probably is involved in ubiquitination of CDKN1B/p27kip. Is involved in ubiquitination of HOXA9. DCX(DTL) directs autoubiquitination of DTL.
DNA damage-binding protein 1 (DDB1, UniProt Q16531). Required for DNA repair. Binds to DDB2 to form the UV- damaged DNA-binding protein complex (the UV-DDB complex). The UV- DDB complex may recognize UV-induced DNA damage and recruit proteins of the nucleotide excision repair pathway (the NER pathway) to initiate DNA repair. The UV-DDB complex preferentially binds to cyclobutane pyrimidine dimers (CPD), 6-4 photoproducts (6-4 PP), apurinic sites and short mismatches. Also appears to function as a component of numerous distinct DCX (DDB1-CUL4-X-box) E3 ubiquitin-protein ligase complexes which mediate the ubiquitination and subsequent proteasomal degradation of target proteins. The functional specificity of the DCX E3 ubiquitin- protein ligase complex is determined by the variable substrate recognition component recruited by DDB1. DCX(DDB2) (also known as DDB1-CUL4-ROC1, CUL4-DDB-ROC1 and CUL4-DDB-RBX1) may ubiquitinate histone H2A, histone H3 and histone H4 at sites of UV-induced DNA damage. The ubiquitination of histones may facilitate their removal from the nucleosome and promote subsequent DNA repair. DCX(DDB2) also ubiquitinates XPC, which may enhance DNA-binding by XPC and promote NER. DCX(DTL) plays a role in PCNA-dependent polyubiquitination of CDT1 and MDM2-dependent ubiquitination of TP53 in response to radiation-induced DNA damage and during DNA replication. DCX(ERCC8) (the CSA complex) plays a role in transcription-coupled repair (TCR). May also play a role in ubiquitination of CDKN1B/p27kip when associated with CUL4 and SKP2
DET1 homolog (DET1, UniProt Q7L5Y6). Component of the E3 ubiquitin ligase DCX DET1-COP1 complex, which is required for ubiquitination and subsequent degradation of target proteins. The complex is involved in JUN ubiquitination and degradation.
E3 ubiquitin-protein ligase RBX1 (RBX1, UniProt P62877), EC 6.3.2.-. E3 ubiquitin ligase component of multiple cullin-RING-based E3 ubiquitin-protein ligase complexes which mediate the ubiquitination and subsequent proteasomal degradation of target proteins, including proteins involved in cell cycle progression, signal transduction, transcription and transcription-coupled nucleotide excision repair. The functional specificity of the E3 ubiquitin-protein ligase complexes depends on the variable substrate recognition components. As a component of the CSA complex promotes the ubiquitination of ERCC6 resulting in proteasomal degradation. Through the RING-type zinc finger, seems to recruit the E2 ubiquitination enzyme, like CDC34, to the complex and brings it into close proximity to the substrate. Probably also stimulates CDC34 autoubiquitination. May be required for histone H3 and histone H4 ubiquitination in response to ultraviolet and for subsequent DNA repair. Promotes the neddylation of CUL1, CUL2, CUL4 and CUL4 via its interaction with UBE2M. Involved in the ubiquitination of KEAP1, ENC1 and KLHL41. In concert with ATF2 and CUL3, promotes degradation of KAT5 thereby attenuating its ability to acetylate and activate ATM.
E3 ubiquitin-protein ligase RFWD2 (RFWD2, UniProt Q8NHY2), EC 6.3.2.-. E3 ubiquitin-protein ligase that mediates ubiquitination and subsequent proteasomal degradation of target proteins. E3 ubiquitin ligases accept ubiquitin from an E2 ubiquitin-conjugating enzyme in the form of a thioester and then directly transfers the ubiquitin to targeted substrates. Involved in JUN ubiquitination and degradation. Directly involved in p53 (TP53) ubiquitination and degradation, thereby abolishing p53-dependent transcription and apoptosis. Ubiquitinates p53 independently of MDM2 or RCHY1. Probably mediates E3 ubiquitin ligase activity by functioning as the essential RING domain subunit of larger E3 complexes. In contrast, it does not constitute the catalytic RING subunit in the DCX DET1-COP1 complex that negatively regulates JUN, the ubiquitin ligase activity being mediated by RBX1. Involved in 14-3-3 protein sigma/SFN ubiquitination and proteasomal degradation, leading to AKT activation and promotion of cell survival. Ubiquitinates MTA1 leading to its proteasomal degradation.